Organism: Histophilus somni (strain 2336) (Haemophilus somnus)

Member: tRNA-cytidine(32) 2-sulfurtransferase, gene ttcA (HSM_1338), UniProt B0UU61, EC 2.8.1.-
  cytidine(32) in tRNA + S-sulfanyl-L-cysteinyl-[cysteine desulfurase] + AH2 + ATP => 2-thiocytidine(32) in tRNA + L-cysteinyl-[cysteine desulfurase] + A + AMP + diphosphate + H(+) [RHEA:57048]
  Cofactors: Mg(2+), [4Fe-4S] cluster
  Location: Cytoplasm
  Function: Catalyzes the ATP-dependent 2-thiolation of cytidine in position 32 of tRNA, to form 2-thiocytidine (s(2)C32). The sulfur atoms are provided by the cysteine/cysteine desulfurase (IscS) system.
  Evidence for the pathway: by sequence model

Pathway: tRNA modification in Histophilus somni (strain 2336) (Haemophilus somnus).
